# D-serine ammonia-lyase (D-serine dehydratase, dsdA, UniProt P00926)

Organism: Escherichia coli K-12
Cofactors: Pyridoxal 5'-phosphate
EC: 4.3.1.18

## Function
Involved in D-serine ammonia-lyase activity. D-serine = pyruvate + NH(3).

## Reactions catalysed
D-Serine => Water + Hydrogen Ion + 2-Aminoacrylic acid